Ortholog: terephthalate 1,2-dioxygenase oxygenase component beta subunit
KEGG ortholog K18075
Symbol: tphA3
EC: 1.14.12.15

Reactions catalysed:
Terephthalate + Oxygen + NADH + H+ <=> (3S,4R)-3,4-Dihydroxycyclohexa-1,5-diene-1,4-dicarboxylate + NAD+ (R05148)

Pathways:
Polycyclic aromatic hydrocarbon degradation (map00624)
Metabolic pathways (map01100)
Microbial metabolism in diverse environments (map01120)
Degradation of aromatic compounds (map01220)

Modules:
Terephthalate degradation, terephthalate => 3,4-dihydroxybenzoate (M00624)

Functional classification:
Enzymes > 1. Oxidoreductases > 1.14  Acting on paired donors, with incorporation or reduction of molecular oxygen > 1.14.12  With NADH or NADPH as one donor, and incorporation of two atoms of oxygen into the other donor > 1.14.12.15  terephthalate 1,2-dioxygenase
Dioxygenases [br01602.html] > Dioxygenases in aromatic ring cleavage

Cross-references:
GO: 0018628

References:
Schlafli HR et al. Terephthalate 1,2-dioxygenase system from Comamonas testosteroni T-2: purification and some properties of the oxygenase component. J Bacteriol 176:6644-52 (1994) PMID:7961417
Fukuhara Y et al. Enzymatic properties of terephthalate 1,2-dioxygenase of Comamonas sp. strain E6. Biosci Biotechnol Biochem 72:2335-41 (2008) doi:10.1271/bbb.80236
